Relations of Homo sapiens TCEANC2 in Comparative Toxicogenomics Database, through Pathway Commons

TCEANC2 is affected by (-)-epigallocatechin 3-gallate [PMID 22079256]; FR900359 [PMID 37730182]; N(alpha)-methyl-L-tryptophan [PMID 31054353]; Resveratrol [PMID 23557933]; aristolochic acid A [PMID 33212167]; benzo[a]pyrene [PMID 22316170]; butanal [PMID 26079696]; cadmium dichloride [PMID 26472689]; copper(II) sulfate [PMID 19549813]; doxorubicin [PMID 29803840]; methyl methanesulfonate [PMID 23649840]; ozone [PMID 35430440]; paracetamol [PMID 29067470, 33387578]; potassium chromate [PMID 22079256]; triclosan [PMID 30510588].